PPP2CA-PPP2R1A-PPP2R3A complex

Organism: Homo sapiens

Subunits:
Serine/threonine-protein phosphatase 2A catalytic subunit alpha isoform (PPP2CA, UniProt P67775), EC 3.1.3.16. PP2A is the major phosphatase for microtubule-associated proteins (MAPs). PP2A can modulate the activity of phosphorylase B kinase casein kinase 2, mitogen-stimulated S6 kinase, and MAP-2 kinase. Cooperates with SGOL2 to protect centromeric cohesin from separase-mediated cleavage in oocytes specifically during meiosis I (By similarity). Can dephosphorylate SV40 large T antigen and p53/TP53. Activates RAF1 by dephosphorylating it at 'Ser-259'.
Serine/threonine-protein phosphatase 2A 65 kDa regulatory subunit A alpha isoform (PPP2R1A, UniProt P30153). The PR65 subunit of protein phosphatase 2A serves as a scaffolding molecule to coordinate the assembly of the catalytic subunit and a variable regulatory B subunit. Required for proper chromosome segregation and for centromeric localization of SGOL1 in mitosis.
Serine/threonine-protein phosphatase 2A regulatory subunit B'' subunit alpha (PPP2R3A, UniProt Q06190). The B regulatory subunit might modulate substrate selectivity and catalytic activity, and also might direct the localization of the catalytic enzyme to a particular subcellular compartment.